Caption: The significant pathway within the SEM. LSs = language skills; MSs = motor skills; WM = working memory; CF = cognitive flexibility; ToM = theory of mind; NC = narrative comprehension
Paper: Is Narrative Comprehension Embodied? An Exploratory Study on the Relationship Between Narrative and Motor Skills in Preschoolers. Emanuele Di Maria, et al. Children (Basel). 2025 Aug;12(8). PMC12384877, F1
Pathway figure: Significant pathway within the SEM
